HBEGF (HGNC:3509)
Organism: Homo sapiens
Type: Gene Ontology causal activity model
Gene products: HBEGF

Activities:
1. activity of HBEGF [PMID 8702723]
   is causally upstream of or within epidermal growth factor receptor signaling pathway [PMID 8702723]

2. receptor ligand activity, enabled by HBEGF [PMID 8702723]
Other statements:
- HBEGF (located in extracellular region) [PMID 8702723]